A biochemical reaction

[Equation]
GDP-D-mannose + G13156 <=> GDP + G13158

Name of this reaction: GDP-alpha-D-mannose:alpha-L-rhamnopyranosyl-(1->3)-alpha-D-galactopyranosyl-diphospho-ditrans,octacis-undecaprenol 4II-alpha-rhamnosyltransferase (configuration-retaining)
KEGG reaction R12740

[Enzymes]
GDP-mannose:alpha-L-Rha-(1->3)-alpha-D-Gal-PP-Und alpha-1,4-mannosyltransferase (EC 2.4.1.378)
